RNP1 (SGD:S000003969)
Organism: Saccharomyces cerevisiae S288C
Type: Gene Ontology causal activity model

Annotated activities:
- RNP1 has RNA binding [sequence similarity: PMID 8341595]
- RNP1 acts in ribosome biogenesis [mutant phenotype: PMID 8341595]
Other statements:
- RNP1 (located in cytoplasm) [direct assay: PMID 8341595]